# COG7
Organism: Homo sapiens
Identifier: P83436
Protein name: Conserved oligomeric Golgi complex subunit 7

Regulation collected from pathway and interaction resources:
- AR (Androgen receptor) regulates transcription of COG7 [HTRIdb; PMID 20610535]
- Binding partners, no direction known: COG4 [HINT, HPRD, IntAct, SPIKE; PMID 11929878, 11980916, 15047703, 19536132, 33961781, 16189514]; COG5 [HINT, HPRD, SPIKE; PMID 15047703, 26871637, 33961781, 17145710]; COG7 [HINT, HPRD; PMID 11929878, 11980916, 15047703]; KIFC3 [HINT, HuRI, IntAct; PMID 26871637, 32296183]; TAX1BP1 [HINT, HuRI, IntAct; PMID 26871637, 25416956, 31515488, 32296183]; TRAF5 [HINT, InnateDB; PMID 21903422, 33961781]

Intercellular roles and location: intracellular